Caption: . p53 and miR-34 pathway.
Paper: MicroRNAs in cancer. Yong Sun Lee, et al. Annu Rev Pathol. ;4:199-227. PMC2769253, F4
Pathway figure: MicroRNAs in cancer
